malonate degradation I (biotin-independent)

Organisms with evidence: Klebsiella pneumoniae, Malonomonas rubra
Source: MetaCyc
The source copy stores no step order; order and directions below are inferred from shared metabolites.

Reactions in order:
1. malonyl-CoA + [a holo malonate decarboxylase acyl-carrier-protein] => coenzyme A + a malonyl-[holo malonate decarboxylase acyl-carrier protein] (EC 2.3.1.-; RXN-9728)
   enzyme: [acyl carrier protein] S-malonyltransferase [Klebsiella pneumoniae], encoded by mdcH (O32717); inhibited by N-ethylmaleimide
2. a malonyl-[holo malonate decarboxylase acyl-carrier protein] + H+ => an acetyl-[holo malonate decarboxylase acyl-carrier protein] + CO2 (EC 4.1.1.87; RXN-9730)
   enzyme: malonate decarboxylase malonyl-[acp] decarboxylase [Klebsiella pneumoniae], encoded by mdcD (O32713) + mdcE (O32714)
   follows step 3
3. an acetyl-[holo malonate decarboxylase acyl-carrier protein] + malonate => a malonyl-[holo malonate decarboxylase acyl-carrier protein] + acetate (EC 2.3.1.187; RXN-9729)
   enzyme: malonate decarboxylase acetyl-[acp]:malonate-[acp] transferase [Klebsiella pneumoniae], encoded by mdcA (O32711)
   enzyme: acetyl-[acyl-carrier protein]:malonate [acyl-carrier protein] transferase [Malonomonas rubra], encoded by madA (O06924)

Genes (5): mdcH, mdcD, mdcE, mdcA, madA

Identifier: PWY-5794
Pathway class: Malonate Degradation
Expected taxonomic range: Bacteria
